Curated chemical-gene interactions, Comparative Toxicogenomics Database
Organism: Rattus norvegicus

The compound results in decreased activity of protein:
- Cyp2b1 (PMID 9242356)

Interactions in context:
- the compound inhibits the reaction [amyloid beta-protein (1-42) results in decreased expression of BDNF mRNA] (PMID 35174932)
- the compound inhibits the reaction [amyloid beta-protein (1-42) results in decreased activity of CAT protein] (PMID 35174932)
- the compound inhibits the reaction [Isoproterenol results in decreased activity of CAT protein] (PMID 32602371)
- the compound inhibits the reaction [amyloid beta-protein (1-42) results in decreased expression of CHRNA7 mRNA] (PMID 35174932)
- the compound inhibits the reaction [amyloid beta-protein (1-42) results in increased expression of GRIN2A mRNA] (PMID 35174932)
- the compound inhibits the reaction [amyloid beta-protein (1-42) results in increased expression of GRIN2B mRNA] (PMID 35174932)
- the compound inhibits the reaction [amyloid beta-protein (1-42) results in increased expression of IL1B mRNA] (PMID 35174932)
- the compound inhibits the reaction [amyloid beta-protein (1-42) results in increased expression of IL6 mRNA] (PMID 35174932)
- the compound inhibits the reaction [Isoproterenol results in increased expression of IL6 protein] (PMID 32602371)
- the compound inhibits the reaction [amyloid beta-protein (1-42) results in increased expression of NFKB1 mRNA] (PMID 35174932)
- the compound inhibits the reaction [amyloid beta-protein (1-42) results in increased expression of TNF mRNA] (PMID 35174932)
- the compound inhibits the reaction [Isoproterenol results in increased expression of TNF protein] (PMID 32602371)

Effects on cell and tissue processes:
- the compound inhibits the reaction [Isoproterenol results in increased creatine kinase activity], in Serum (PMID 32602371)
- the compound inhibits the reaction [[amyloid beta-protein (1-42) affects glutathione metabolic process] which results in decreased abundance of Glutathione], in Hippocampus (PMID 35174932)
- the compound inhibits the reaction [[Isoproterenol affects glutathione metabolic process] which results in decreased abundance of Glutathione], in Plasma (PMID 32602371)
- the compound inhibits the reaction [[Isoproterenol affects glutathione metabolic process] which results in decreased abundance of Glutathione], in Heart (PMID 32602371)
- the compound inhibits the reaction [Isoproterenol results in decreased glutathione peroxidase activity], in Erythrocytes (PMID 32602371)
- the compound inhibits the reaction [Isoproterenol results in decreased glutathione peroxidase activity], in Heart (PMID 32602371)
- the compound inhibits the reaction [[amyloid beta-protein (1-42) affects lipid catabolic process] which results in increased abundance of Malondialdehyde], in Hippocampus (PMID 35174932)
- the compound inhibits the reaction [[Isoproterenol results in increased lipid oxidation] which results in increased abundance of Lipid Peroxides], in Plasma (PMID 32602371)
- the compound inhibits the reaction [[Isoproterenol results in increased lipid oxidation] which results in increased abundance of Lipid Peroxides], in Heart (PMID 32602371)
- the compound inhibits the reaction [[Isoproterenol results in increased lipid oxidation] which results in increased abundance of Thiobarbituric Acid Reactive Substances], in Plasma (PMID 32602371)
- the compound inhibits the reaction [[Isoproterenol results in increased lipid oxidation] which results in increased abundance of Thiobarbituric Acid Reactive Substances], in Heart (PMID 32602371)
- the compound inhibits the reaction [amyloid beta-protein (1-42) affects memory] (PMID 35174932)
- the compound inhibits the reaction [[amyloid beta-protein (1-42) affects nitric oxide metabolic process] which results in increased abundance of Nitric Oxide], in Hippocampus (PMID 35174932)
- the compound promotes the reaction [gamma-Aminobutyric Acid results in increased positive regulation of GABA-A receptor activity], in Oocytes (PMID 10361687)
- the compound inhibits the reaction [Isoproterenol results in increased positive regulation of heart rate], in Heart (PMID 32602371)
- the compound inhibits the reaction [Isoproterenol results in decreased superoxide dismutase activity], in Erythrocytes (PMID 32602371)
- the compound inhibits the reaction [Isoproterenol results in decreased superoxide dismutase activity], in Heart (PMID 32602371)

Compound: alpha-pinene (MeSH C005451)
